A drug

[Properties]
- Formula: C16H18N3S. 3H2O. Cl
- Exact mass: 373.1227
- Mol weight: 373.90

[Efficacy]
- Antimethemoglobinemic, Antidote (to cyanide poisoning)

[Diseases]
- Methemoglobinemia

[Interactions]
- CYP inhibition: CYP1A2, CYP2B6, CYP2C9, CYP2C19

[Class]
- Metabolizing enzyme inhibitor
- DG01634  CYP1A2 inhibitor
- DG02892  CYP2B6 inhibitor
- DG01643  CYP2C9 inhibitor
- DG01933  CYP2C19 inhibitor

This drug is Methylene blue (USP).
KEGG drug D02312
Also called: Methylthioninium chloride; Provayblue (TN)

[Classification]
- Anatomical Therapeutic Chemical (ATC) classification > V VARIOUS > V03 ALL OTHER THERAPEUTIC PRODUCTS > V03A ALL OTHER THERAPEUTIC PRODUCTS > V03AB Antidotes > V03AB17 Methylthioninium chloride
- Anatomical Therapeutic Chemical (ATC) classification > V VARIOUS > V04 DIAGNOSTIC AGENTS > V04C OTHER DIAGNOSTIC AGENTS > V04CG Tests for gastric secretion > V04CG05 Methylthioninium chloride
- Risk category of Japanese OTC drugs > Third-class OTC drugs > Inorganic and organic chemicals > Methylene blue
- Drug groups > Metabolizing enzyme inhibitor > DG01634  CYP1A2 inhibitor > DG01156  Methylthioninium chloride
- Drug groups > Metabolizing enzyme inhibitor > DG02892  CYP2B6 inhibitor > DG01156  Methylthioninium chloride
- Drug groups > Metabolizing enzyme inhibitor > DG01643  CYP2C9 inhibitor > DG01156  Methylthioninium chloride
- Drug groups > Metabolizing enzyme inhibitor > DG01933  CYP2C19 inhibitor > DG01156  Methylthioninium chloride
- New drug approvals in Europe [br08329.html] > European public assessment reports (EPAR) authorised medicine
- Drug metabolizing enzymes and transporters [br08309.html] > Drug metabolizing enzymes
- Pharmacogenomic biomarkers [br08341.html] > Polymorphisms and mutations affecting drug response

[Comment]
- ATC code: V03AB17 V04CG05
- Chemical structure group: DG01156
- Product (DG01156): D02312<US> D10537<JP>

[Cross-references]
- CAS: 7220-79-3
- PubChem: 7849371
- LigandBox: D02312
- J-GLOBAL: J244.741J
